Text mining of the figure suggests these Homo sapiens genes: TLR4, TLR7, TLR8, TLR9, TLR3, MYD88, MAVS, TRAF6, TRADD, TBK1, IRAK1, IK, IRF3, CGAS, IRF7
Text mining of the figure suggests these Mus musculus genes: Tlr4, Tlr7, Tlr8, Tlr9, Tlr3, Myd88, Mavs, Traf6, Tradd, Tbk1, Irak1, Traf3, Ik, Irf3, Cgas, Irf7

Caption: Pattern recognition receptor signaling that leads to the induction of type I interferons (IFNs). The endosomally expressed TLR-3, -7, -8, and -9, cell surface expressed TLR4, the RLRs [retinoic acid-inducible gene I (RIG)-I and MDA-5], and cGAMP synthase (cGAS) can couple pathogen detection to type I IFN induction. TLR3 and TLR4 signal via TRIF, which occurs through inhibitor of kappa-B (IκB) kinases (IKKs), tumor necrosis factor (TNF) receptor-associated factor (TRAF) family associated NF-κB activator (TANK)-binding kinase-1 (TBK1), and IKK-ɛ. This causes the activation of IRF3, which in turn induces the expression of type I IFNs. The activation of TLR3 can also induce the production of inflammatory mediators via TRIF by activating a complex formed by TRAF-6, TNF receptor type I DEATH domain-associated protein (TRADD), Pellino-1, and the receptor-interacting kinase (RIP)-1. This causes the activation of NF-κB pathway, which is mediated by the IKK complex and transforming growth factor beta activated kinase (TAK)-1. TLR7, 8, and 9 use MyD88 for downstream signaling and can activate IRF and NF-κB pathways. RIG-I and MDA5 signal through the adaptor molecule mitochondrial antiviral signaling protein (MAVS). cGAS signals via the adaptor protein stimulator of interferon genes (STING). MAVS and STING further recruit signaling molecules (involving the IKK complex, TBK1, and several TRAF proteins) and lead to the activation of NF-κB and IRF3, resulting in gene expression of various antiviral cytokines including type I IFNs (–).
Paper: Type I Interferons as Regulators of Lung Inflammation. Spyridon Makris, et al. Front Immunol. 2017;8:259. PMC5344902, F1
Pathway figure: Pattern recognition receptor signaling that leads to the induction of type I interferons (IFNs)
